RGS16
Type: protein
Organism: Homo sapiens
Identifier: O15492
Protein name: Regulator of G protein signaling 16

Curated causal relations that act on it:
1. EGFR (Epidermal growth factor receptor) up-regulates RGS16 by phosphorylation at Tyr177 (RFLKSPAyRDLAAQA), Tyr168 (TLMEKDSyPRFLKSP).
  Evidence (PMID 11602604; Homo sapiens): Rgs16 contains two conserved tyrosine residues in the rgs box, tyr(168) and tyr(177), which are predicted sites of phosphorylation. Rgs16 underwent phosphorylation in response to m2 muscarinic receptor or egfr stimulation in hek 293t or cos-7 cells, which required egfr kinase activity. Mutational analysis suggested that rgs16 was phosphorylated on both tyrosine residues (tyr(168) tyr(177)) after egf stimulation.Phosphorylated rgs16 demonstrated enhanced gtpase accelerating (gap) activity on galpha(i). Mutation of tyr(168) to phenylalanine resulted in a 30% diminution in rgs16 gap activity mutation of tyr(177) to phenylalanine had no effect on rgs16 gap activity but also abolished its regulation of g(i)-mediated signal transduction in these cells.
  Evidence (PMID 12588871; Homo sapiens): Phosphorylation on tyr(168) was mediated by the epidermal growth factor receptor (egfr). We show here that endogenous rgs16 is phosphorylated after epidermal growth factor stimulation of mcf-7 cells.
2. LYN (Tyrosine-protein kinase Lyn) up-regulates the activity of RGS16 by phosphorylation at Tyr168 (TLMEKDSyPRFLKSP).
  Evidence (PMID 12588871; in vitro): Lyn kinase phosphorylated recombinant RGS16 in vitro. Induction of RGS16 tyrosine phosphorylation was associated with increased RGS16 protein levels and enhanced GAP activity in cell membranes.
3. SRC (Proto-oncogene tyrosine-protein kinase Src) up-regulates RGS16 by phosphorylation at Tyr168 (TLMEKDSyPRFLKSP), Tyr177 (RFLKSPAyRDLAAQA).
  Evidence (PMID 12588871; Homo sapiens): Src-mediated rgs16 tyrosine phosphorylation promotes rgs16 stability. / this result suggests src phosphorylates native rgs16 at residue tyr177 in vitro.
  Evidence (PMID 12588871; Homo sapiens): Src-mediated rgs16 tyrosine phosphorylation promotes rgs16 stability. hosphorylation on tyr(168) was mediated by the epidermal growth factor receptor (egfr).
4. hsa-miR-181a-5p (microRNA) represses the expression of RGS16 by post transcriptional regulation.
  Evidence (PMID 26013170; Homo sapiens, chondrosarcoma cell): MiR-181a directly targets RGS16 through binding to the 3'UTR resulting in decreased RGS16 mRNA and protein.